A human gene variant entry

Variations:
  amplification

Networks:
  Nuclear receptor signaling (cancer) (nt06227)
  Prostate cancer (nt06272)

Diseases:
  Prostate cancer (H00024)

The variant described above: AR amplification
KEGG variant 367v1, Homo sapiens
Type: 
Gene: AR  androgen receptor

References:
  Hoang DT et al. Androgen receptor-dependent and -independent mechanisms driving prostate cancer progression: Opportunities for therapeutic targeting from multiple angles. Oncotarget 8:3724-3745 (2017) PMID:27741508
  Chan SC and Dehm SM. Constitutive activity of the androgen receptor. Adv Pharmacol 70:327-66 (2014) PMID:24931201
